Automatic matches of the figure's words to Homo sapiens gene names (unchecked): TLR5, TLR4, IRAK4, TIRAP, MYD88, IRAK1, IRAK2, TRAF6, TAB2, TAB3, TRAF3, IRF3, TLR8, TRAF2, TLR7, TLR3, IRF7, TLR9

Caption: Overview of TLR-activating and the induced signaling pathway. Created with BioRender.com
Paper: Personalized mRNA vaccines in glioblastoma therapy: from rational design to clinical trials. Iman Karimi-Sani, et al. J Nanobiotechnology. 2024;22(NA). PMC11453023, F7
Pathway figure: TLR-activating and the induced signaling pathway
